Thermodynamics of the reactions of rhamnulose-1-phosphate aldolase (EC 4.1.2.19), NIST TECRDB

L-rhamnulose 1-phosphate(aq) = glycerone phosphate(aq) + (S)-lactaldehyde(aq)
  Chiu T.H.; Feingold D.S.; Biochem. Biophys. Res. Commun.; 19 511 (1965). Method: spectrophotometry. Buffer: glycylglycine.
  - K' 0.083, T 310.15 K, pH 7.5, rating C